# Validamine 7-phosphate + NDP-1-epi-valienol <=> Validoxylamine A 7'-phosphate + NDP
KEGG reaction R11239

Equation:
Validamine 7-phosphate + NDP-1-epi-valienol <=> Validoxylamine A 7'-phosphate + NDP

Compounds:
  NDP (C00454, C5H11O10P2R)
  NDP-1-epi-valienol (C21210, C12H21O14P2R)
  Validamine 7-phosphate (C21216, C7H16NO7P)
  Validoxylamine A 7'-phosphate (C21219, C14H26NO11P)

Substrate-product pairs:
  Validamine 7-phosphate / Validoxylamine A 7'-phosphate (RC03400)
  NDP-1-epi-valienol / Validoxylamine A 7'-phosphate (RC03401)

Enzymes:
  validamine 7-phosphate valienyltransferase (EC 2.5.1.135)

Orthologs:
  validamine 7-phosphate valienyltransferase (valL, salC, K20436)

References:
  Zheng L et al. Structural and functional analysis of validoxylamine A 7'-phosphate synthase ValL involved in validamycin A biosynthesis. PLoS One 7:e32033 (2012) PMID:22384130
